# zinc finger protein 513
KEGG ortholog K24373
Symbol: ZNF513

## Diseases
* Retinitis pigmentosa (H00527)

## Functional classification
* KEGG Orthology (KO) > Brite Hierarchies > Protein families: genetic information processing > Transcription factors
* Transcription factors > Eukaryotic type > Zinc finger > Cys2His2 others

## Genes in model organisms
* Homo sapiens (human): ZNF513
* Mus musculus (house mouse): Zfp513
* Rattus norvegicus (rat): Zfp513
* Danio rerio (zebrafish): znf513a, znf513b

## References
* Li L et al. A mutation in ZNF513, a putative regulator of photoreceptor development, causes autosomal-recessive retinitis pigmentosa. Am J Hum Genet 87:400-9 (2010) PMID:20797688
